NANOGP8 (Nanog homeobox retrogene P8)
Homo sapiens, CollecTRI2

Regulator class: DNA-binding transcription factor
Content: signed links from curated resources and from text mining of abstracts (ExTRI2); counts in brackets are statements of an increase or a decrease

Activated targets (5):
- LGR5 (leucine rich repeat containing G protein-coupled receptor 5): ExTRI2 (2 up, 0 down); PMID 29689047
- CCAR2 (cell cycle and apoptosis regulator 2): ExTRI2 (2 up, 0 down); PMID 30655801
- NANOG (Nanog homeobox): ExTRI2 (9 up, 1 down); PMID 29689047, 28033430, 22252524, 23085761, 23683786, 19415763, 22216200, 22851508 and 2 more
- VIM (vimentin): ExTRI2; PMID 29689047
- AKT1 (AKT serine/threonine kinase 1): ExTRI2; PMID 27563247

Repressed targets (5):
- KDM3A (lysine demethylase 3A): ExTRI2, SIGNOR (0 up, 4 down); PMID 23918801, 23839044
- FGFR2 (fibroblast growth factor receptor 2): ExTRI2, SIGNOR (0 up, 4 down); PMID 23839044
- JUN (Jun proto-oncogene, AP-1 transcription factor subunit): SIGNOR (0 up, 3 down); PMID 23839044
- BCL2 (BCL2 apoptosis regulator): ExTRI2 (1 up, 1 down); PMID 25208882
- BMP5 (bone morphogenetic protein 5): ExTRI2, SIGNOR (0 up, 4 down); PMID 23839044
